Reaction: 1,2-Diacyl-sn-glycerol(20:5(5Z,8Z,11Z,14Z,17Z)/18:3(9Z,12Z,15Z)) (MNXM1091571) + phosphate (MNXM9) = 1-5,8,11,14,17-eicosapentaenoyl-2-9,12,15-octadecatrienoyl-sn-glycerol-3-phosphate (MNXM1093578) + H2O (WATER)
Not balanced or not checked.
Compounds:
- 1,2-Diacyl-sn-glycerol(20:5(5Z,8Z,11Z,14Z,17Z)/18:3(9Z,12Z,15Z)) (MNXM1091571; biggM:12dgr205n3183n3)
- phosphate (MNXM9; chebi:43474), HO4P, charge -2, SMILES [H]OP(=O)([O-])[O-]
- 1-5,8,11,14,17-eicosapentaenoyl-2-9,12,15-octadecatrienoyl-sn-glycerol-3-phosphate (MNXM1093578; biggM:pa205n3183n3)
- H2O (WATER; mnx:WATER), H2O, charge 0, SMILES [H]O[H]

The same reaction in each source database:
- BiGG: Phosphate + 1,2-Diacyl-sn-glycerol(20:5(5Z,8Z,11Z,14Z,17Z)/18:3(9Z,12Z,15Z)) = H2O H2O + 1-5,8,11,14,17-eicosapentaenoyl-2-9,12,15-octadecatrienoyl-sn-glycerol-3-phosphate

Names: Phosphatidate phosphatase(20:5(5Z,8Z,11Z,14Z,17Z)/18:3(9Z,12Z,15Z))

Source identifiers: BiGG PAPA_EPA_ALNA_c
MetaNetX MNXR160238
